N3-(4-(4-morpholinocyclohexyl)phenyl)-1-(pyridin-2-yl)-1H-1,2,4-triazole-3,5-diamine
Homo sapiens, Comparative Toxicogenomics Database, MeSH C568953

N3-(4-(4-morpholinocyclohexyl)phenyl)-1-(pyridin-2-yl)-1H-1,2,4-triazole-3,5-diamine results in decreased activity of protein:
- FLT3, KIT (PMID 21970471)
